Pathway figure: Reaction scheme of the metabolic sub-model
Paper: HEPATOKIN1 is a biochemistry-based model of liver metabolism for applications in medicine and pharmacology. Nikolaus Berndt, et al. Nat Commun. 2018;9:2386. PMC6008457, F1
Automatic matches of the figure's words to Homo sapiens gene names (unchecked): GIP, LOX, GAL, MAG, LPA, GRAP, MAL, AN, INS, AR

Caption: Reaction scheme of the metabolic sub-model. Reactions and transport processes between compartments are symbolized by arrows. Single pathways as defined in biochemical text books are numbered and highlighted by different coloring: (1) glycogen metabolism, (2) fructose metabolism, (3) galactose metabolism, (4) glycolysis, (5) gluconeogenesis, (6) oxidative pentose phosphate pathway, (7) non-oxidative pentose phosphate pathway, (8) fatty acid synthesis, (9) triglyceride synthesis, (10) synthesis and degradation of lipid droplets and synthesis of VLDL lipoprotein, (11) cholesterol synthesis, (12) tricarbonic acid (TCA) cycle, (13) respiratory chain & oxidative phosphorylation, (14) β-oxidation of fatty acids, (15) urea cycle, (16) ethanol metabolism, (17) ketone body synthesis, (18) ammonia formation, (19) serine utilization, and (20) alanine utilization. Small cylinders and cubes symbolize ion channels and ion transporters. Double-arrows indicate reversible reactions, which may proceed in both directions according to the value of the thermodynamic equilibrium constant and cellular concentrations of their reactants. Reactions are labeled by the short names of the catalyzing enzyme or membrane transporter given in the small boxes attached to the reactions arrow. Metabolites are denoted by their short names. Full names and kinetic rate laws of reaction rates are outlined in Supplementary Note . The full names of metabolites and a comparison of experimentally determined and calculated cellular metabolite concentrations is given in Supplementary Data
